MetaCyc pathway class: Polymeric Compound Degradation

ModelSEED biochemistry holds 207 reactions in this class.

Broader classes: Degradation/Utilization/Assimilation

Narrower classes: Carrageenan Degradation; Cellulose Degradation; Chitin Degradation; Glycan Degradation; Glycogen Degradation; Glycosaminoglycan Degradation; N-acetylglucosamine degradation; Pectin Degradation; Polysaccharide Degradation; Rhamnogalacturonan Type I Degradation; Rubber Degradation; Starch Degradation; Xylan Degradation; Xyloglucan Degradation

Pathways whose reactions all fall in this class (55):
- β-(1,4)-mannan degradation (10 reactions)
- ι-carrageenan degradation (1 reactions)
- κ-carrageenan degradation (4 reactions)
- λ-carrageenan degradation (2 reactions)
- (1,3)-β-D-xylan degradation (3 reactions)
- (1,4)-β-D-xylan degradation (2 reactions)
- agarose degradation (3 reactions)
- alginate degradation (13 reactions)
- cellulose and hemicellulose degradation (cellulolosome) (3 reactions)
- cellulose degradation I (cellulosome) (2 reactions)
- cellulose degradation II (fungi) (6 reactions)
- chitin degradation I (archaea) (9 reactions)
- chitin degradation II (Vibrio) (6 reactions)
- chitin degradation III (Serratia) (7 reactions)
- chitin derivatives degradation (9 reactions)
- chondroitin sulfate degradation (metazoa) (1 reactions)
- chondroitin sulfate degradation I (bacterial) (10 reactions)
- cyclobis-(1→6)-α-nigerosyl degradation (3 reactions)
- D-mannose degradation (1 reactions)
- dermatan sulfate degradation (metazoa) (1 reactions)
- dermatan sulfate degradation I (bacterial) (5 reactions)
- fructan degradation (5 reactions)
- gellan degradation (3 reactions)
- glucuronoarabinoxylan degradation (1 reactions)
- glycogen degradation I (10 reactions)
- glycogen degradation II (9 reactions)
- glycogen degradation III (via anhydrofructose) (5 reactions)
- guaiacylglycerol-β-guaiacyl ether degradation (8 reactions)
- heparan sulfate degradation (4 reactions)
- heparin degradation (6 reactions)
- homogalacturonan degradation (1 reactions)
- hyaluronan degradation (3 reactions)
- L-arabinan degradation (2 reactions)
- mannitol biosynthesis (1 reactions)
- muropeptide degradation (4 reactions)
- N-acetylglucosamine degradation I (3 reactions)
- N-acetylglucosamine degradation II (4 reactions)
- pectin degradation I (5 reactions)
- pectin degradation II (5 reactions)
- plant arabinogalactan type II degradation (1 reactions)
- polyethylene terephthalate degradation (2 reactions)
- porphyran degradation (7 reactions)
- rhamnogalacturonan type I degradation I (1 reactions)
- rhamnogalacturonan type I degradation II (bacteria) (4 reactions)
- rubber degradation I (1 reactions)
- rubber degradation II (1 reactions)
- starch degradation I (2 reactions)
- starch degradation II (10 reactions)
- starch degradation III (5 reactions)
- starch degradation IV (4 reactions)
- starch degradation V (7 reactions)
- ulvan degradation (2 reactions)
- xyloglucan degradation I (endoglucanase) (1 reactions)
- xyloglucan degradation II (exoglucanase) (14 reactions)
- xyloglucan degradation III (cellobiohydrolase) (1 reactions)